Reaction: O2 + 2-Oxoadipate + Procollagen L-proline <-> CO2 + Glutarate + Procollagen trans-4-hydroxy-L-proline (SABIO-RK)
MetaNetX Reaction: MNXR131427

Gallus gallus: gibberellin-44 dioxygenase (EC 1.14.11.12), P4HA1 (P16924), P4HA2 (Q5ZLK5). Source: The 2-oxoglutarate binding site of prolyl 4-hydroxylase. Identification of distinct subsites and evidence for 2-oxoglutarate decarboxylation in a ligand reaction at the enzyme-bound ferrous ion (PMID 6321169).
  - Procollagen L-proline + 2-Oxoadipate + O2 => Glutarate + CO2 + Procollagen trans-4-hydroxy-L-proline; tissue embryo; cofactor Fe2+, L-Ascorbate; pH 7.8, 37 °C; concentration(unknown compound) 5e-05 to 0.0002 mg/ml, Km(2-Oxoadipate) 0.00014 M, concentration(L-Ascorbate) 0.001 M, concentration(Fe2+) 5e-05 M, concentration(2-Oxoadipate) 5e-06 to 8e-05 M